Pathway: malonyl-CoA biosynthesis
Organism: Clostridium perfringens (strain SM101 / Type A)

Class: Lipid metabolism

Sub-pathway: malonyl-CoA from acetyl-CoA
Step 1 of 1: Acetyl-coenzyme A carboxylase carboxyl transferase subunit alpha, gene accA (CPR_1144), UniProt Q0STU1, EC 2.1.3.15
  N(6)-carboxybiotinyl-L-lysyl-[protein] + acetyl-CoA = N(6)-biotinyl-L-lysyl-[protein] + malonyl-CoA [RHEA:54728]
  Location: Cytoplasm
  Evidence for the pathway: by sequence model
Step 1 of 1: Acetyl-coenzyme A carboxylase carboxyl transferase subunit beta, gene accD (CPR_1143), UniProt Q0STU2, EC 2.1.3.15
  N(6)-carboxybiotinyl-L-lysyl-[protein] + acetyl-CoA = N(6)-biotinyl-L-lysyl-[protein] + malonyl-CoA [RHEA:54728]
  Cofactors: Zn(2+)
  Location: Cytoplasm
  Function: Component of the acetyl coenzyme A carboxylase (ACC) complex. Biotin carboxylase (BC) catalyzes the carboxylation of biotin on its carrier protein (BCCP) and then the CO(2) group is transferred by the transcarboxylase to acetyl-CoA to form malonyl-CoA.
  Evidence for the pathway: by sequence model
